DUMP biosynthesis in Aquifex aeolicus (strain VF5)

Class: Pyrimidine metabolism

Sub-pathway: dUMP from dCTP
Step 1 of 1: dCTP deaminase, dUMP-forming, gene dcd (aq_1607), UniProt O67539, EC 3.5.4.30
  dCTP + 2 H2O = dUMP + NH4(+) + diphosphate [RHEA:19205]
  Evidence for the pathway: by sequence model

Sub-pathway: dUMP from dCTP (dUTP route)
Step 2 of 2: Deoxyuridine 5'-triphosphate nucleotidohydrolase, gene dut (aq_220), UniProt O66592, EC 3.6.1.23
  dUTP + H2O = dUMP + diphosphate + H(+) [RHEA:10248]
  Cofactors: Mg(2+)
  Function: This enzyme is involved in nucleotide metabolism: it produces dUMP, the immediate precursor of thymidine nucleotides and it decreases the intracellular concentration of dUTP so that uracil cannot be incorporated into DNA.
  Evidence for the pathway: by sequence model
